Class: transporter

Ligands:
- Approved drug: probenecid (inhibitor, inhibition, non-selective; human)
- DPDPE (inhibitor, inhibition, non-selective; human)
- taurocholic acid (inhibitor, inhibition, non-selective; human)
- [125I]thyroxine (non-selective; human)
- [3H]BSP (non-selective; human)
- [3H]estrone-3-sulphate (non-selective; human)

Target: OATP1C1
Family: SLCO family of organic anion transporting polypeptides
Genes: human SLCO1C1; mouse Slco1c1; rat Slco1c1